5'-Phosphoribosylformylglycinamidine (cpd02826) in ModelSEED biochemistry

formula C8H15N3O8P, charge -1, mass 313.0; SMILES [NH2+]=C(CNC=O)N[C@@H]1O[C@H](COP(=O)([O-])[O-])[C@@H](O)[C@H]1O; InChIKey PMCOGCVKOAOZQM-XVFCMESISA-M

Synonyms: 1-(5'-Phosphoribosyl)-N-formylglycinamidine; 2-(Formamido)-N1-(5'-phosphoribosyl)acetamidine; 2-(Formamido)-N1-(5-phospho-D-ribosyl)acetamidine; 2-(formamido)-N1-(5-phospho-beta-D-ribosyl)acetamidine; 2--Formamido-N1-(5-phospho-D-ribosyl)acetamidine; 2-formamido-N(1)-(5-O-phospho-beta-D-ribosyl)acetamidine; 5'-Phosphoribosyl-N-formylglycinamidine; 5'-phosphoribosyl-N-formyl glycineamidine

KEGG C04640; MetaCyc 5-PHOSPHORIBOSYL-N-FORMYLGLYCINEAMIDINE; ChEBI 147287; BiGG fpram

Formed in:
- ADP + Phosphate + H+ + AIR => ATP + 5'-Phosphoribosylformylglycinamidine (rxn02937, EC 6.3.3.1)
- H2O + ATP + L-Glutamine + N-Formyl-GAR => ADP + Phosphate + L-Glutamate + H+ + 5'-Phosphoribosylformylglycinamidine (rxn03084, EC 6.3.5.3)
- H2O + ATP + Glutamine + N-Formyl-GAR => ADP + Phosphate + L-Glutamate + H+ + 5'-Phosphoribosylformylglycinamidine (rxn34055, EC 6.3.5.3)
Consumed in:
- ATP + 5'-Phosphoribosylformylglycinamidine <=> ADP + Phosphate + Chloroplastice 5-Aminoimidazole Ribonucleotide (rxn34056, EC 6.3.3.1)